Caption: Effects of addition of cysteine (Cys) to effects of dietary MR on hepatic eIF2α and PERK phosphorylation. The effect of a 0.12% MR diet containing 0.2% cysteine was compared with the 0.12% MR diet alone as described in . A: Band densities of phosphorylated eIF2α (peIF2α) and phosphorylated PERK (pPERK) were expressed relative to total eIF2α and PERK, respectively, and compared by ANOVA. Data are presented as mean ± SEM (n = 8). *Differ from the CON group at P < 0.05. B: Schematic model of proposed mechanisms of GCN2-independent signaling by dietary MR in the liver. The diet-induced decrease is GSH activates PERK, which is proposed to activate eIF2/ATF4, NRF2, and their corresponding ISR and NRF2 transcriptional programs. ARE, antioxidant response element; CARE, C/EBP ATF response element.
Paper: Role of GCN2-Independent Signaling Through a Noncanonical PERK/NRF2 Pathway in the Physiological Responses to Dietary Methionine Restriction. Desiree Wanders, et al. Diabetes. 2016 Jun;65(6):1499-1510. PMC4878423, Figure 6
Pathway figure: Effects of addition of cysteine (Cys) to effects of dietary MR on hepatic eIF2A and PERK phosphorylation
